D-cellohexaono-1,5-lactone + H2O = D-cellohexaonate + H(+)
Rhea reaction RHEA:59704

Left side:
- D-cellohexaono-1,5-lactone: CHEBI:143174; formula C36H60O31, charge 0; SMILES O=C1O[C@H](CO)[C@@H](O[C@@H]2O[C@H](CO)[C@@H](O[C@@H]3O[C@H](CO)[C@@H](O[C@@H]4O[C@H](CO)[C@@H](O[C@@H]5O[C@H](CO)[C@@H](O[C@@H]6O[C@H](CO)[C@@H](O)[C@H](O)[C@H]6O)[C@H](O)[C@H]5O)[C@H](O)[C@H]4O)[C@H](O)[C@H]3O)[C@H](O)[C@H]2O)[C@H](O)[C@H]1O
- H2O [water]: CHEBI:15377; formula H2O, charge 0; SMILES O
Right side:
- D-cellohexaonate: CHEBI:143178; formula C36H61O32, charge -1; SMILES O=C([O-])[C@H](O)[C@@H](O)[C@H](O[C@@H]1O[C@H](CO)[C@@H](O[C@@H]2O[C@H](CO)[C@@H](O[C@@H]3O[C@H](CO)[C@@H](O[C@@H]4O[C@H](CO)[C@@H](O[C@@H]5O[C@H](CO)[C@@H](O)[C@H](O)[C@H]5O)[C@H](O)[C@H]4O)[C@H](O)[C@H]3O)[C@H](O)[C@H]2O)[C@H](O)[C@H]1O)[C@H](O)CO
- H(+) [hydron]: CHEBI:15378; formula H, charge 1; SMILES [H+]
Reaction SMILES (left to right): O=C1O[C@H](CO)[C@@H](O[C@@H]2O[C@H](CO)[C@@H](O[C@@H]3O[C@H](CO)[C@@H](O[C@@H]4O[C@H](CO)[C@@H](O[C@@H]5O[C@H](CO)[C@@H](O[C@@H]6O[C@H](CO)[C@@H](O)[C@H](O)[C@H]6O)[C@H](O)[C@H]5O)[C@H](O)[C@H]4O)[C@H](O)[C@H]3O)[C@H](O)[C@H]2O)[C@H](O)[C@H]1O.[H]O[H]>>O=C([O-])[C@H](O)[C@@H](O)[C@H](O[C@@H]1O[C@H](CO)[C@@H](O[C@@H]2O[C@H](CO)[C@@H](O[C@@H]3O[C@H](CO)[C@@H](O[C@@H]4O[C@H](CO)[C@@H](O[C@@H]5O[C@H](CO)[C@@H](O)[C@H](O)[C@H]5O)[C@H](O)[C@H]4O)[C@H](O)[C@H]3O)[C@H](O)[C@H]2O)[C@H](O)[C@H]1O)[C@H](O)CO.[H+]
Status: approved, chemically balanced.
Comment: This reaction can occur spontaneously.

Literature: PMID:16332885
